KCNIP4 (Kv channel interacting protein 4)
Signalling relations curated in SPIKE. Organism: Homo sapiens.

Interacts with: FAM120B (Y2H) [PMID 17145710, 17353931]; KCNIP2 (Y2H) [PMID 17145710, 17353931]